# MIB subcomplex (DNAJC11, MTX1), mitochondrial

Organism: Homo sapiens
Source: CORUM
Cell line: human skin fibroblasts
Purification: mass spectrometry studies of complexes
Reference: PMID 26477565

Addition of the MIB subcomplex MTX1/DNAJC11 resulted in the full size MIB complex.

Subunits (2):
- MTX1 (metaxin 1): Metaxin-1
- DNAJC11 (DnaJ heat shock protein family (Hsp40) member C11): DnaJ homolog subfamily C member 11

Synonyms: mitochondrial intermembrane space bridging subcomplex
Functions: cristae formation; mitochondrial crista junction
